Imatinib protects primoridal follicles from cisplatin-mediated death
Preserving fertility during cancer treatment. Teresa K Woodruff. Nat Med. ;15(10):1124-1125. PMC3124896, F1

Imatinib protects primoridal follicles from cisplatin-mediated death. Cisplatin is a chemotherapeutic agent that kills tumor cells by inducing widespread DNA damage which activates a cascade of signaling pathways leading to cellular apoptosis. Unfortunately, the ovarian germ cells are also targeted by the drug and activate a parallel cell death pathway mediated by the kinase c-Abl and the tumor suppressor gene product p63. Imatinib blocks c-Abl activity and, when delivered with cisplatin, blocks the treatment-induced germ cell death, sparing the ovarian follicles during treatment. Adult mice treated with cisplatin alone become sterile, whereas mice treated with cisplatin plus imatinib are fertile6.

Text mining of the figure suggests these Homo sapiens genes: ABL1, TP53, TP63, TP73, RPE65, UVRAG, CKAP4
